Organism: Homo sapiens
Source: OmniPath curated transcription factor targets

Targets, with the resources that list them (16):
- CR2 (complement C3d receptor 2): CollecTRI, DoRothEA, ExTRI, TRRUST; PMID 19487031
- HBE1 (hemoglobin subunit epsilon 1): CollecTRI, DoRothEA, ExTRI, GEREDB, NTNU.Curated, TRRUST; PMID 15618465, 22825848
- MKI67 (marker of proliferation Ki-67): CollecTRI, DoRothEA, TRRUST; PMID 22839214
- CYBB (cytochrome b-245 beta chain): CollecTRI, DoRothEA, ExTRI, TRRUST; PMID 11577075, 14605447
- CD8B (CD8 subunit beta): CollecTRI, DoRothEA, DoRothEA-A, HTRI, HTRIdb, TRRUST; PMID 11937547
- CD8A (CD8 subunit alpha): CollecTRI, DoRothEA, ExTRI, GEREDB, HTRI, HTRIdb; PMID 10800076, 11937547, 18722016, 9218488
- IL2 (interleukin 2): CollecTRI, CytReg, DoRothEA, ExTRI, TRRUST; PMID 15713622
- IL5 (interleukin 5): CollecTRI, CytReg, DoRothEA, ExTRI, TRRUST; PMID 20522714
- HDAC1 (histone deacetylase 1): CollecTRI, DoRothEA, TRRUST; PMID 15713622
- GATA3 (GATA binding protein 3): CollecTRI, DoRothEA, ExTRI, NTNU.Curated, TRRUST; PMID 20126258
- IL2RA (interleukin 2 receptor subunit alpha): CollecTRI, DoRothEA, TRRUST; PMID 15713622
- CDK4 (cyclin dependent kinase 4): CollecTRI, DoRothEA, TRRUST; PMID 22583549
- IL4 (interleukin 4): CollecTRI, CytReg, DoRothEA, ExTRI, GEREDB, TRRUST; PMID 17057718, 21799768
- SPARC (secreted protein acidic and cysteine rich): CollecTRI, DoRothEA, ExTRI, GEREDB, SIGNOR, TRRUST; PMID 17343824
- BCL2 (BCL2 apoptosis regulator): CollecTRI, DoRothEA, ExTRI, GEREDB, TRRUST; PMID 16079286, 17057736, 20564216, 21310710, 23554662, 23762260
- SPI1 (Spi-1 proto-oncogene): CollecTRI, DoRothEA, GEREDB, TRRUST; PMID 17694175

Transcription factor: SATB1 (SATB homeobox 1)
